MNXR123005: reaction in the MetaNetX namespace

Reaction: NADH + H(+) + indole + O2 = cis-indole-2,3-dihydrodiol + NAD(+)
Mass and charge balanced.
Compounds:
- NADH (MNXM10; chebi:57945), C21H27N7O14P2, charge -2, SMILES NC(=O)C1=CN([C@@H]2O[C@H](COP(=O)([O-])OP(=O)([O-])OC[C@H]3O[C@@H](N4C=NC5=C4N=CN=C5N)[C@H](O)[C@@H]3O)[C@@H](O)[C@H]2O)C=CC1
- H(+) (MNXM1; mnx:PROTON), H, charge 1, SMILES [H+]
- indole (MNXM735090; chebi:16881), C8H7N, charge 0, SMILES C1=CC2=C(C=C1)NC=C2
- O2 (MNXM735438; chebi:15379), O2, charge 0, SMILES O=O
- cis-indole-2,3-dihydrodiol (MNXM11105; metacycM:CPD-10523), C8H9NO2, charge 0, SMILES O[C@@H]1C2=C(C=CC=C2)N[C@@H]1O
- NAD(+) (MNXM8; chebi:57540), C21H26N7O14P2, charge -1, SMILES NC(=O)C1=CC=C[N+]([C@@H]2O[C@H](COP(=O)([O-])OP(=O)([O-])OC[C@H]3O[C@@H](N4C=NC5=C4N=CN=C5N)[C@H](O)[C@@H]3O)[C@@H](O)[C@H]2O)=C1
EC numbers: 1.13.11

The same reaction in each source database:
- MetaCyc RXN-9819: indole + dioxygen + NADH + H+ => cis-indole-2,3-dihydrodiol + NAD+
- ModelSEED rxn44294: NADH + O2 + H+ + indol = NAD + cis-indole-2,3-dihydrodiol
